Pathway: IMP biosynthesis via de novo pathway
Organism: Streptococcus sanguinis (strain SK36)

Class: Purine metabolism

Sub-pathway: 5-amino-1-(5-phospho-D-ribosyl)imidazole from N(2)-formyl-N(1)-(5-phospho-D-ribosyl)glycinamide
Step 2 of 2: Phosphoribosylformylglycinamidine cyclo-ligase, gene purM (SSA_0032), UniProt A3CJZ4, EC 6.3.3.1
  2-formamido-N(1)-(5-O-phospho-beta-D-ribosyl)acetamidine + ATP = 5-amino-1-(5-phospho-beta-D-ribosyl)imidazole + ADP + phosphate + H(+) [RHEA:23032]
  Location: Cytoplasm
  Evidence for the pathway: by sequence model

Sub-pathway: 5-amino-1-(5-phospho-D-ribosyl)imidazole-4-carboxamide from 5-amino-1-(5-phospho-D-ribosyl)imidazole-4-carboxylate
Step 1 of 2: Phosphoribosylaminoimidazole-succinocarboxamide synthase, gene purC (SSA_0028), UniProt A3CJZ1, EC 6.3.2.6
  5-amino-1-(5-phospho-D-ribosyl)imidazole-4-carboxylate + L-aspartate + ATP = (2S)-2-[5-amino-1-(5-phospho-beta-D-ribosyl)imidazole-4-carboxamido]succinate + ADP + phosphate + 2 H(+) [RHEA:22628]
  Evidence for the pathway: by sequence model
